Reactions and enzymes of one metabolic pathway
- medium-chain acyl-CoA ligase (EC 6.2.1.2) [Homo sapiens ACSM2A, ACSM2B, ACSF2, ACSL3, ACSL6, ACSM1, ACSM3, ACSM4, ACSM5, ACSM6; Mus musculus Acsf2, Acsl3, Acsl6, Acsm1, Acsm2, Acsm3, Acsm4, Acsm5; Arabidopsis thaliana AAE11, AAE7]; benzoate-CoA ligase (EC 6.2.1.25) [Homo sapiens ACSM2A, ACSM2B, ACSM1; Mus musculus Acsm1, Acsm2; Arabidopsis thaliana AAE20]; anthranilate-CoA ligase (EC 6.2.1.32): ATP + anthranilate + CoA = AMP + diphosphate + anthraniloyl-CoA
   note: natural substrates
   ids: KEGG R00982; MetaCyc AMINOBENZCOALIG-RXN; BRENDA BR48384
- no enzyme assigned; aurachin B dehydrogenase (EC 1.1.1.394): 3,4-dihydroxy-2-methyl-4-[(2E,6E)-farnesyl]-3,4-dihydroquinoline 1-oxide + NAD+ = 4-hydroxy-2-methyl-3-oxo-4-[(2E,6E)-farnesyl]-3,4-dihydroquinoline 1-oxide + NADH + H+
   note: natural substrates
   ids: MetaCyc RXN-15030_WOP; BRENDA BS434534
-  (EC 2.3.1): Anthraniloyl-CoA + 2 Malonyl-CoA <=> 2-Methylquinolin-4-ol + 3 CO2 + 3 CoA
   note: natural substrates
   ids: MetaCyc RXN-15021
-  (EC 2.5.1): 2-Methylquinolin-4-ol + trans,trans-Farnesyl diphosphate <=> Aurachin D + Diphosphate
   note: natural substrates
   ids: MetaCyc RXN-15022
-  (EC 1.14.13): Aurachin D + NADPH + H+ + Oxygen <=> Aurachin C + NADP+ + H2O
   note: natural substrates
   ids: MetaCyc RXN-15026
-  (EC 1.14.13): Aurachin B + NADPH + H+ + Oxygen <=> Aurachin B epoxide + NADP+ + H2O
   note: natural substrates
   ids: MetaCyc RXN-15027
-  (EC 1.14.13): Aurachin B + NADH + H+ + Oxygen <=> Aurachin B epoxide + NAD+ + H2O
   note: natural substrates
   ids: MetaCyc RXN-15027_WOP
-  (EC SPONTANEOUS); aurachin B dehydrogenase (EC 1.1.1.394): Aurachin B + H2O <=> 3,4-Dihydroxy-2-methy-4-[(2E,6E)-farnesyl]-3,4-dihydroquinoline 1-oxide
   note: natural substrates
   ids: MetaCyc RXN-17336
- no enzyme assigned: 3,4-dihydroxy-2-methyl-4-farnesyl-3H-quinolin-1-ium-1-olate + NADP+ = 4-hydroxy-2-methyl-3-oxo-4-farnesyl-3,4-dihydroquinoline-1-oxide + NADPH + H+
   note: natural substrates
   ids: MetaCyc RXN-15030
- no enzyme assigned: 4-hydroxy-2-methyl-4-[(2E,6E)-3,7,11-trimethyldodeca-2,6,10-trien-1-yl]quinolin-3(4H)-one 1-oxide = 4-hydroxy-2-methyl-3-oxo-4-farnesyl-3,4-dihydroquinoline-1-oxide
   note: natural substrates
   ids: MetaCyc RXN-17334
- no enzyme assigned; aurachin C monooxygenase/isomerase (EC 1.14.13.222): aurachin C + NADPH + H+ + O2 = 2-hydroxy-1a-methyl-7a-[(2E,6E)-farnesyl]-1a,2-dihydrooxireno[2,3-b]quinolin-7(7aH)-one + NADP+ + H2O
   note: natural substrates
   ids: MetaCyc RXN-15029; BRENDA BR51735
- aurachin C monooxygenase/isomerase (EC 1.14.13.222); no enzyme assigned: aurachin C + NADH + H+ + O2 = 2-hydroxy-1a-methyl-7a-[(2E,6E)-farnesyl]-1a,2-dihydrooxireno[2,3-b]quinolin-7(7aH)-one + NAD+ + H2O
   note: natural substrates
   ids: MetaCyc RXN-15029_WOP; BRENDA BR51735_WOP
- no enzyme assigned: Aurachin B epoxide <=> Aurachin A
   note: natural substrates
   ids: MetaCyc RXN-15028
- no enzyme assigned; aurachin C monooxygenase/isomerase (EC 1.14.13.222): 2-hydroxy-1a-methyl-7a-[(2E,6E)-farnesyl]-1a,2-dihydrooxireno[2,3-b]quinolin-7(7aH)-one = 4-hydroxy-2-methyl-3-oxo-4-[(2E,6E)-farnesyl]-3,4-dihydroquinoline 1-oxide
   note: natural substrates
   ids: MetaCyc RXN-17356; BRENDA BR51736
Gene names in square brackets are Swiss-Prot proteins with that EC number.

Pathway: aurachin A, B, C and D biosynthesis (MetaCyc pathway; reactions matched in BKMS-react)